Formaldehyde assimilation via RuMP pathway in Staphylococcus aureus (strain NCTC 8325 / PS 47)

Class: One-carbon metabolism

Sub-pathway: D-fructose 6-phosphate from D-ribulose 5-phosphate and formaldehyde
Step 1 of 2: 3-hexulose-6-phosphate synthase, gene SAOUHSC_00553, UniProt Q2G0K7, EC 4.1.2.43
  D-ribulose 5-phosphate + formaldehyde = D-arabino-hex-3-ulose 6-phosphate [RHEA:25201]
